MNXR131021: aldehyde oxidase

Reaction: H(+) + Reduced 2,6-Dichlorophenolindophenol + indole-3-carboxylate = 2,6-dichloroindophenol + indole-3-carbaldehyde + H2O
Mass and charge balanced.
Compounds:
- H(+) (MNXM1; mnx:PROTON), H, charge 1, SMILES [H+]
- Reduced 2,6-Dichlorophenolindophenol (MNXM3706; chebi:179421), C12H9Cl2NO2, charge 0, SMILES OC1=CC=C(NC2=CC(Cl)=C(O)C(Cl)=C2)C=C1
- indole-3-carboxylate (MNXM4016; chebi:62448), C9H6NO2, charge -1, SMILES O=C([O-])C1=CNC2=C1C=CC=C2
- 2,6-dichloroindophenol (MNXM4271; chebi:945), C12H7Cl2NO2, charge 0, SMILES O=C1C(Cl)=CC(=NC2=CC=C(O)C=C2)C=C1Cl
- indole-3-carbaldehyde (MNXM7444; chebi:28238), C9H7NO, charge 0, SMILES O=CC1=CNC2=C1C=CC=C2
- H2O (WATER; mnx:WATER), H2O, charge 0, SMILES [H]O[H]
EC numbers: 1.2.3.1 (aldehyde oxidase)

The same reaction in each source database:
- SABIO-RK 12031: H2O + 2,6-Dichloroindophenol + Indole-3-carboxaldehyde = Reduced 2,6-dichlorophenolindophenol + Indole-3-carboxylic acid
